Tautomycin biosynthetic gene cluster (DoBISCUIT)

Organism: Polynucleobacter sp. Fw70s-64

Genes, in cluster order
- Tauto_00010 (EF990140 1027-347, -): hypothetical protein. 5.4 hypothetical protein
- Tauto_00020 (EF990140 1427-1065, -): putative acetyltransferase. 5.1 general function
  note: orf(-5)
  PMID 18708355: Characterization of the tautomycin biosynthetic gene cluster from Streptomyces spiroverticillatus unveiling new insights into dialkylmaleic anhydride and polyketide biosynthesis. (J Biol Chem. , 2008) Curator's comment: tautomycin biosynthetic gene clusterの同定論文。 FIGURE 2.B, genetic organization of the ttm gene clusterに図示されているが、詳細記載なし。 Family/Domain FD IPR000182 Curator's comment: [IPR000182] GCN5-related N-acetyltransferase (Domain) function; N-acetyltransferase activity
- Tauto_00030 (EF990140 1942-1316, -): peptidase C14 family protein. 5.2 function unknown
  note: orf(-4)
  PMID 18708355: Characterization of the tautomycin biosynthetic gene cluster from Streptomyces spiroverticillatus unveiling new insights into dialkylmaleic anhydride and polyketide biosynthesis. (J Biol Chem. , 2008) Curator's comment: tautomycin biosynthetic gene clusterの同定論文。 FIGURE 2.B, genetic organization of the ttm gene clusterに図示されているが、詳細記載なし。 Family/Domain FD IPR011600 Merops C14 Curator's comment: [IPR011600] Peptidase C14, caspase catalytic (Domain) function; cysteine-type endopeptidase activity
- Tauto_00040 (EF990140 3213-2500, -): putative oxidoreductase. 5.1 general function
  note: orf(-3)
  PMID 18708355: Characterization of the tautomycin biosynthetic gene cluster from Streptomyces spiroverticillatus unveiling new insights into dialkylmaleic anhydride and polyketide biosynthesis. (J Biol Chem. , 2008) Curator's comment: tautomycin (TTM) biosynthetic gene clusterについての文献。 orf(-3)(237a.a.): dehydrogenase orf(-3)を不活化してもTTMの生産に影響を及ぼさない事が示されている。 Family/Domain FD IPR002198 Curator's comment: [IPR002198] Short-chain dehydrogenase/reductase SDR (Domain) Function GO:0016491 oxidoreductase activity
- Tauto_00050 (EF990140 3409-5178, +): putative oxidoreductase. 5.1 general function
  note: orf(-2)
  PMID 18708355: Characterization of the tautomycin biosynthetic gene cluster from Streptomyces spiroverticillatus unveiling new insights into dialkylmaleic anhydride and polyketide biosynthesis. (J Biol Chem. , 2008) Curator's comment: tautomycin (TTM) biosynthetic gene clusterについての文献。 orf(-2)(589a.a.): Flavohemoprotein 詳細記載なし。 Family/Domain FD IPR017927, IPR001433 Curator's comment: [IPR017927] Ferredoxin reductase-type FAD-binding domain (Domain) [IPR001433] Oxidoreductase FAD/NAD(P)-binding (Domain) function; oxidoreductase activity
- Tauto_00060 (EF990140 5384-6079, +): hypothetical protein. 5.4 hypothetical protein
  note: orf(-1)
  PMID 18708355: Characterization of the tautomycin biosynthetic gene cluster from Streptomyces spiroverticillatus unveiling new insights into dialkylmaleic anhydride and polyketide biosynthesis. (J Biol Chem. , 2008) Curator's comment: tautomycin (TTM) biosynthetic gene clusterについての文献。 orf(-1)(231a.a.): unknown orf(-1)を不活化してもTTMの生産に影響を及ぼさない事が示されている。
- ttmF (Tauto_00070, EF990140 7322-8611, +): putative LuxR family transcriptional regulator. 4.1 transcriptional regulator
  PMID 18708355: Characterization of the tautomycin biosynthetic gene cluster from Streptomyces spiroverticillatus unveiling new insights into dialkylmaleic anhydride and polyketide biosynthesis. (J Biol Chem. , 2008) Curator's comment: tautomycin (TTM) biosynthetic gene clusterについての文献。 ttmF(429a.a.): transcriptional activator ttmFについての機能を調べた実験は行われていない。 TtmFのN末にはresponse regulatorに典型的なautoinducer domainが存在しないとの記載がある。 Family/Domain FD IPR000792 Curator's comment: [IPR000792] Transcription regulator LuxR, C-terminal (Domain) Function GO:0003700 sequence-specific DNA binding transcription factor activity GO:0043565 sequence-specific DNA binding
- ttmG (Tauto_00080, EF990140 9206-8676, -): putative decarboxylase. 3.4 other modification
- ttmH (Tauto_00090, EF990140 26681-9369, -): polyketide synthase. 1.1 PKS
  modules and substrates: 10 malonyl-CoA; 11 methylmalonyl-CoA; 12 malonyl-CoA
  domain order (lower case is inactive): KS - AT - dh - KR - ACP - KS - AT - DH - ER - KR - ACP - KS - AT - dh - kr - ACP - TE
  PMID 18708355: Characterization of the tautomycin biosynthetic gene cluster from Streptomyces spiroverticillatus unveiling new insights into dialkylmaleic anhydride and polyketide biosynthesis. (J Biol Chem. , 2008) Curator's comment: tautomycin (TTM) biosynthetic gene clusterについての文献。 ttmH(5,770a.a.): polyketide synthase (modules 10-12) tautomycin (TTM)を生合成するPKSをコードする。 module10, 12の DH domainについては、配列上はこれらのdomainは存在するが、TTM生合成のモデル構造上は必要ないとしている。 また、module 12のKR domainについては特に記載が無いが、FIGURE 3.ではmodule 12を構成するdomainとして表記されていない。 ttmH自体の変異株の作製は行われていないが、2つ上流のttmJを不活化すると、TTMの生産が見られないことを確認している。
- ttmI (Tauto_00100, EF990140 43826-26694, -): polyketide synthase. 1.1 PKS
  modules and substrates: 7 malonyl-CoA; 8 malonyl-CoA; 9 methylmalonyl-CoA
  domain order (lower case is inactive): KS - AT - DH - ER - KR - ACP - KS - AT - kr - ACP - KS - AT - DH - ER - KR - ACP
  PMID 18708355: Characterization of the tautomycin biosynthetic gene cluster from Streptomyces spiroverticillatus unveiling new insights into dialkylmaleic anhydride and polyketide biosynthesis. (J Biol Chem. , 2008) Curator's comment: tautomycin (TTM) biosynthetic gene clusterについての文献。 ttmI(5,710a.a.): polyketide synthase (modules 7-9) tautomycin (TTM)を生合成するPKSをコードする。 module 8のKR domainは、機能的なKR domainsで保存されたNADP(H) bindingに関連するconsensus配列 GXGXXGXXA を含むものとして挙げられていない。 ttmI自体の変異株の作製は行われていないが、上流のttmJを不活化すると、TTMの生産が見られないことを確認している。
- ttmJ (Tauto_00110, EF990140 76329-43846, -): polyketide synthase. 1.1 PKS
  modules and substrates: 0; 1 methoxymalonyl-ACP; 2 malonyl-CoA; 3 methylmalonyl-CoA; 4 malonyl-CoA; 5 methylmalonyl-CoA; 6 methylmalonyl-CoA
  domain order (lower case is inactive): AT - ACP - KS - AT - dh - KR - ACP - KS - AT - KR - ACP - KS - AT - dh - kr - ACP - KS - AT - dh - KR - ACP - KS - AT - DH - ER - KR - ACP - KS - AT - KR - ACP
  PMID 18708355: Characterization of the tautomycin biosynthetic gene cluster from Streptomyces spiroverticillatus unveiling new insights into dialkylmaleic anhydride and polyketide biosynthesis. (J Biol Chem. , 2008) Curator's comment: tautomycin (TTM) biosynthetic gene clusterについての文献。 ttmJ(10,827a.a.): polyketide synthase (loading module and modules 1-6) tautomycin (TTM)を生合成するPKSをコードする。 starter unit はisobutyryl-CoA. AT domainsの系統樹解析により、module 1の基質はmethoxymalonyl-ACPであると記されている。 module1, 4の DH domainとmodule 3のKR domainについては、配列上はこれらのdomainは存在するが、TTM生合成のモデル構造上は必要ないとしている。 module 3 DH domainとmodule 6 KR domainは、consensus配列を保存した機能的なdomainsとして挙げられていないが、TTM生合成のモデル構造上は必要ないdomainsにも挙げられていない。 ttmJを不活化すると、TTMの生産が見られないことを確認している。
- ttmK (Tauto_00120, EF990140 76705-78075, +): putative esterase. dialkylmaleic anhydride moiety; 3.4 other modification; EC 3.1.1.-
  PMID 18708355: Characterization of the tautomycin biosynthetic gene cluster from Streptomyces spiroverticillatus unveiling new insights into dialkylmaleic anhydride and polyketide biosynthesis. (J Biol Chem. , 2008) Curator's comment: tautomycin (TTM) biosynthetic gene clusterについての文献。 ttmK(456a.a.): esterase ttmKを不活化すると、TTMの生産が見られないことを確認している。機能としては、dialkylmaleic anhydride moietyをpolyketide chainにcouplingするものと予想されている。 Related Reference ACC Q9L378 PmId PMID 11178722: Cloning and characterization of a bacterial cell-bound type B carboxylesterase from Bacillus sp. BP-7. (Curr Microbiol. , 2001) Curator's comment: <Type B carboxylesterase, Bacillus sp. BP-7, BLAST 6; id=33%> carboxylesteraseと相同性のあるORFを含んだ領域をクローニングし、短鎖脂肪酸のesters選択的に機能するesteraseであることを確認している。
- ttmL (Tauto_00130, EF990140 78664-78092, -): hypothetical protein. 5.4 hypothetical protein
  PMID 18708355: Characterization of the tautomycin biosynthetic gene cluster from Streptomyces spiroverticillatus unveiling new insights into dialkylmaleic anhydride and polyketide biosynthesis. (J Biol Chem. , 2008) Curator's comment: tautomycin (TTM) biosynthetic gene clusterについての文献。 ttmL(190a.a.): unknown ttmLの機能実験は無し。 dialkylmaleic anhydride moiety biosynthesisに関与していると予想されているが、相同性からもその機能の予測は難しいと記されている。
- ttmE (Tauto_00140, EF990140 80489-79404, -): putative glyceroyl-ACP biosynthesis protein putative 1,3-bisphospho-D-glycerate phosphatase/glyceroyltransferase. methoxymalonyl-ACP; 2.1 modification addition of extender units
  PMID 18708355: Characterization of the tautomycin biosynthetic gene cluster from Streptomyces spiroverticillatus unveiling new insights into dialkylmaleic anhydride and polyketide biosynthesis. (J Biol Chem. , 2008) PMID 16707708: Utilization of the methoxymalonyl-acyl carrier protein biosynthesis locus for cloning of the tautomycin biosynthetic gene cluster from Streptomyces spiroverticillatus. (J Bacteriol. , 2006) Curator's comment: [PMID: 18708355](2008) tautomycin (TTM) biosynthetic gene clusterについての文献。 ttmE(361a.a.): glyceryl transferase/phpsophatase ttmE の機能実験は無い。 -- [PMID: 16707708](2006) methoxymalonyl-ACP biosynthesis locusであると予想されるlocusに関する文献。 ttmE自体の機能実験は無いが、methoxymalonyl-ACP biosynthesis lociに共通して見られる、glyceryl-ACP formationを担うと提唱されているORFと相同性が高いことが示されている。 Related Reference ACC Q1G727 NITE Oxzol_00080 PmId PMID 16895402: The bifunctional glyceryl transferase/phosphatase OzmB belonging to the HAD superfamily that diverts 1,3-bisphosphoglycerate into polyketide biosynthesis. (J Am Chem Soc. , 2006) Curator's comment: 13th, id64%, 1e-125 Streptomyces albus_ozmB Glyceroyl transferase/phosphatase OzmBは、まずD-3-phosphoglyceryl-S-OzmB中間体を形成するため、glycolytic poolからD-1,3-bisphosphoglycerateを隔離し、それからD-3-glyceryl-S-OzmB種を産出するためリン酸基を除去する(phosphataseとして働く)、そして最後にpolykeide生合成のためのステージをセットするためACPにglycoryl基を移動する(glyceryl transferaseとして働く)ことが実証された。 ・D-3-phosphoglycerate, ATP, Mg2+, and D-3-phosphoglycerate kinaseとOzmBのインキュベーションは、glyceryl-S-OzmBをもたらすことを質量分析で確認。 ・OzmBのglycerate付着部位はC(266
- ttmA (Tauto_00150, EF990140 81607-80486, -): putative oxidoreductase. methoxymalonyl-ACP; 2.1 modification addition of extender units
  note: ADH; methoxymalonyl-ACP biosynthesis protein
  PMID 18708355: Characterization of the tautomycin biosynthetic gene cluster from Streptomyces spiroverticillatus unveiling new insights into dialkylmaleic anhydride and polyketide biosynthesis. (J Biol Chem. , 2008) PMID 16707708: Utilization of the methoxymalonyl-acyl carrier protein biosynthesis locus for cloning of the tautomycin biosynthetic gene cluster from Streptomyces spiroverticillatus. (J Bacteriol. , 2006) Curator's comment: [PMID: 18708355](2008) tautomycin (TTM) biosynthetic gene clusterについての文献。 ttmA(373a.a.): acyl CoA dehydrogenase ttmA の機能実験は無い。 [PMID: 16707708](2006) methoxymalonyl-ACP biosynthesis locusであると予想されるlocusに関する文献。 ttmA遺伝子を不活化するとTTMの産生が消失すること、ttmA遺伝子を相補するとTTM産生が回復することが示されている。 ttmA自体の具体的な機能実験は無いが、相同性検索よりacyl-CoA dehydrogenaseをエンコードしているとしている。 Related Reference ACC Q9KIE5 NITE Asco_00090 PmId PMID 14623185: Crystal structure of an Acyl-ACP dehydrogenase from the FK520 polyketide biosynthetic pathway: insights into extender unit biosynthesis. (J Mol Biol. , 2003) PMID 15179529: Engineered biosynthesis of 16-membered macrolides that require methoxymalonyl-ACP precursors in Streptomyces fradiae. (Appl Microbiol Biotechnol. , 2004) Curator's comment: Blast 8th, id66%, 1e-116 Streptomyces hygroscopicus subsp. ascomyceticus_fkbI FkbI --- [PMID: 14623185](2003) FkbIの構造解析。foldはacyl-CoA dehydrogenasesと似ている。しかし他のacyl-CoA dehydrogenasesとのsurface and substrate-binding siteの違いから、acyl-CoAよりもacyl-ACPを基質に取るのかもしれないと言っている。 --- [PMID: 15179529](2004) S.hygroscopicus由来fkbG
- ttmD (Tauto_00160, EF990140 81858-81604, -): putative acyl carrier protein. methoxymalonyl-ACP; 2.1 modification addition of extender units
  note: ACP; methoxymalonyl-ACP biosynthesis protein
  PMID 18708355: Characterization of the tautomycin biosynthetic gene cluster from Streptomyces spiroverticillatus unveiling new insights into dialkylmaleic anhydride and polyketide biosynthesis. (J Biol Chem. , 2008) PMID 16707708: Utilization of the methoxymalonyl-acyl carrier protein biosynthesis locus for cloning of the tautomycin biosynthetic gene cluster from Streptomyces spiroverticillatus. (J Bacteriol. , 2006) Curator's comment: [PMID: 18708355](2008) tautomycin (TTM) biosynthetic gene clusterについての文献。 ttmD(84a.a.): acyl carrier protein ttmD の機能実験は無い。 [PMID: 16707708](2006) methoxymalonyl-ACP biosynthesis locusであると予想されるlocusに関する文献。 ttmD自体の具体的な機能実験は無いが、相同性検索よりacyl carrier proteinをエンコードしているとしている。 Related Reference ACC Q8KUG2 NITE Ansam_00160 PmId PMID 11960423: Identification of a set of genes involved in the formation of the substrate for the incorporation of the unusual "glycolate" chain extension unit in ansamitocin biosynthesis. (J Am Chem Soc. , 2002) PMID 11996558: Functional expression of genes involved in the biosynthesis of the novel polyketide chain extension unit, methoxymalonyl-acyl carrier protein, and engineered biosynthesis of 2-desmethyl-2-methoxy-6-deoxyerythronolide B. (J Am Chem Soc. , 2002) Curator's comment: 11th(Q8KUG2) 62%, 1e-18 Actinosynnema pretiosum subsp. auranticum_asm14 Acyl carrier protein --- [PMID:11960423](2002) CoAの代わりにSNACを使い13C-labelした2-hydroxymalonyl-SNAC or 2-methoxymalonyl-SNACを用いて取り込みを測定。側鎖前駆体isobutyrateと共にA. pretiostmz ATCC 31565に
- ttmB (Tauto_00170, EF990140 82724-81855, -): putative oxidoreductase. methoxymalonyl-ACP; 2.1 modification addition of extender units
  note: BADH; methoxymalonyl-ACP biosynthesis protein
  PMID 18708355: Characterization of the tautomycin biosynthetic gene cluster from Streptomyces spiroverticillatus unveiling new insights into dialkylmaleic anhydride and polyketide biosynthesis. (J Biol Chem. , 2008) PMID 16707708: Utilization of the methoxymalonyl-acyl carrier protein biosynthesis locus for cloning of the tautomycin biosynthetic gene cluster from Streptomyces spiroverticillatus. (J Bacteriol. , 2006) Curator's comment: [PMID: 18708355](2008) tautomycin (TTM) biosynthetic gene clusterについての文献。 ttmB(289a.a.): beta-hydroxyacyl CoA dehydrogenase ttmB の機能実験は無い。 [PMID: 16707708](2006) methoxymalonyl-ACP biosynthesis locusであると予想されるlocusに関する文献。 ttmB自体の具体的な機能実験は無いが、相同性よりbeta-hydroxyacyl-CoA dehydrogenaseをエンコードしているとしている。 Related Reference ACC Q8KUG1 NITE Ansam_00150 PmId PMID 11996558: Functional expression of genes involved in the biosynthesis of the novel polyketide chain extension unit, methoxymalonyl-acyl carrier protein, and engineered biosynthesis of 2-desmethyl-2-methoxy-6-deoxyerythronolide B. (J Am Chem Soc. , 2002) Curator's comment: 14th(Q8KUG1) 61%, 1e-78 Actinosynnema pretiosum subsp. auranticum_asm13 3-hydroxyacyl-CoA dehydrogenase S. lividansで、AT domainsのひとつがmethoxymalonateに特異的なATで置換されているerythromycin PKSのカセットとasm13-17を同時発現すると、予測された位置にmethoxymalonateが取り込まれた6- deoxyerythronolide Bの派生体が産生された。よって、asm13-17はmethoxymalonyl-ACP生合成に十分である。 ACC Q7BQ74 PmId PMID 16983083: Hydroxymalonyl-acyl carrier protein (ACP) and aminomalonyl-ACP are two additional type I polyket
- ttmC (Tauto_00180, EF990140 83548-82892, -): putative O-methyltransferase. methoxymalonyl-ACP; 2.1 modification addition of extender units; EC 2.1.1.-
  note: MT; methoxymalonyl-ACP biosynthesis protein
  PMID 18708355: Characterization of the tautomycin biosynthetic gene cluster from Streptomyces spiroverticillatus unveiling new insights into dialkylmaleic anhydride and polyketide biosynthesis. (J Biol Chem. , 2008) PMID 16707708: Utilization of the methoxymalonyl-acyl carrier protein biosynthesis locus for cloning of the tautomycin biosynthetic gene cluster from Streptomyces spiroverticillatus. (J Bacteriol. , 2006) Curator's comment: [PMID: 18708355](2008) tautomycin (TTM) biosynthetic gene clusterについての文献。 ttmC(218a.a.): O-methyl transferase ttmC の機能実験は無い。 [PMID: 16707708](2006) methoxymalonyl-ACP biosynthesis locusであると予想されるlocusに関する文献。 ttmC自体の具体的な機能実験は無いが、相同性よりO-methyl transferaseをエンコードしているとしている。 Related Reference ACC Q8KUG5 NITE Ansam_00190 PmId PMID 11996558: Functional expression of genes involved in the biosynthesis of the novel polyketide chain extension unit, methoxymalonyl-acyl carrier protein, and engineered biosynthesis of 2-desmethyl-2-methoxy-6-deoxyerythronolide B. (J Am Chem Soc. , 2002) Curator's comment: 37th(Q8KUG5) 62%, 6e-51 Actinosynnema pretiosum subsp. auranticum_asm17 O-methyltransferase S. lividansで、AT domainsのひとつがmethoxymalonateに特異的なATで置換されているerythromycin PKSのカセットとasm13-17を同時発現すると、予測された位置にmethoxymalonateが取り込まれた6- deoxyerythronolide Bの派生体が産生された。よって、asm13-17はmethoxymalonyl-ACP生合成に十分である。 また、methyltransferaseをコードするasm17を削除すると、そのhydroxy類似体ではなく6-deoxyerythronolide Bが得られたので、伸長unitのmethylationはその取り込みのために必要である。 ACC P28034 PmId PMID 1894629: Molecular cloning
- ttmM (Tauto_00190, EF990140 84723-83662, -): hydroxylase. dialkylmaleic anhydride moiety C-3'; 3.1 modification hydroxylation
  PMID 18708355: Characterization of the tautomycin biosynthetic gene cluster from Streptomyces spiroverticillatus unveiling new insights into dialkylmaleic anhydride and polyketide biosynthesis. (J Biol Chem. , 2008) PMID 19281218: Functional characterization of ttmM unveils new tautomycin analogs and insight into tautomycin biosynthesis and activity. (Org Lett. , 2009) Curator's comment: [PMID: 18708355](2008) tautomycin (TTM) biosynthetic gene clusterについての文献。 ttmM(353a.a.): alpha-ketoglutarate-dependent hydroxylase ttmMの機能実験は無いが、Fe(II)-alpha-ketoglutarate oxygenase domainを持つtaurine catabolism dioxygenase TauDとの相同性より、dialkylmaleic anhydride moiety biosynthesisにおけるC-3' hydroxylationに関与していると推測している。 --- [PMID: 19281218](2009) putative C3' hydroxylaseをコードするttmMを不活化した株では、3つの新規3'-deshydroxy TTM analogsを蓄積。よって提唱機能が支持される。 また、TTMの特徴であるprotein phosphatase抑制作用にC3' OH moietyが重要であること、protein phosphatase抑制はTTM誘導細胞死を操縦する独占的機構ではないことが明らかになっている。
- ttmN (Tauto_00200, EF990140 85864-84758, -): hypothetical protein. 5.4 hypothetical protein
  PMID 18708355: Characterization of the tautomycin biosynthetic gene cluster from Streptomyces spiroverticillatus unveiling new insights into dialkylmaleic anhydride and polyketide biosynthesis. (J Biol Chem. , 2008) Curator's comment: tautomycin (TTM) biosynthetic gene clusterについての文献。 ttmN(368a.a.): unknown ttmNの機能実験は無し。 dialkylmaleic anhydride moiety biosynthesisに関与していると予想されているが、相同性からもその機能の予測は難しいと記されている。
- ttmO (Tauto_00210, EF990140 86805-85861, -): putative lyase. dialkylmaleic anhydride moiety; 3.4 other modification
  PMID 18708355: Characterization of the tautomycin biosynthetic gene cluster from Streptomyces spiroverticillatus unveiling new insights into dialkylmaleic anhydride and polyketide biosynthesis. (J Biol Chem. , 2008) Curator's comment: tautomycin (TTM) biosynthetic gene clusterについての文献。 ttmO(314a.a.): citryl CoA lyase ttmOの機能実験は無いが、Mycobacterium tuberculosisのcitryl-CoA lyase (CitE)との相同性より、alpha-ketoglutarateのalpha-carbonyl groupとmethylmalonyl-CoAとのcondensationに関与していると提唱している。 Related Reference ACC P17725 PmId PMID 7830578: Klebsiella pneumoniae genes for citrate lyase and citrate lyase ligase: localization, sequencing, and expression. (Mol Microbiol. , 1994) Curator's comment: <Citrate lyase subunit beta, Klebsiella pneumoniae, BLAST 129; id=33%> Klebsiella pneumoniaeよりcitD(gammma-), citE(beta-) and citF(alpha-subunit of citrate lyase) の遺伝子をクローニングしてシークエンスしており、これらの遺伝子がcitC(citrate lyase ligase)、citG(機能不明)とともにcitCDEFG gene clusterを形成していることを示している。また、citCDEFGを大腸菌で発現させたところ、acetyl-CoA存在下でのみcitrate lyase活性が検出されたことが示されている。 Family/Domain FD IPR005000 Curator's comment: [IPR005000] HpcH/HpaI aldolase (Family) Function GO:0016830 carbon-carbon lyase activity
- ttmP (Tauto_00220, EF990140 88025-86802, -): putative CoA transferase. dialkylmaleic anhydride moiety; 3.4 other modification
  PMID 18708355: Characterization of the tautomycin biosynthetic gene cluster from Streptomyces spiroverticillatus unveiling new insights into dialkylmaleic anhydride and polyketide biosynthesis. (J Biol Chem. , 2008) Curator's comment: tautomycin (TTM) biosynthetic gene clusterについての文献。 ttmP(407a.a.): CoA transferase ttmPを不活化すると、TTMの生産が見られないことを確認している。機能としては、typeIII CoA transferase familyに属してgamma-butyrobetaine-CoA とcarnitine間でCoA moietyを転移してcarnityl-CoAとgamma-butyrobetaineを生じるCaiBによく似ていることより、C4' carboxylic acidを含む閉環に関与することが予想されている。 Related Reference ACC Q1KLK0 PmId PMID 16547052: Properties of succinyl-coenzyme A:L-malate coenzyme A transferase and its role in the autotrophic 3-hydroxypropionate cycle of Chloroflexus aurantiacus. (J Bacteriol. , 2006) Curator's comment: <Succinyl-CoA:L-malate CoA transferase subunit B, Chloroflexus aurantiacus, BLAST 158; id=41%> Chloroflexus aurantiacusよりsuccinyl-CoA:L-malate coenzyme A transferaseを精製し、その二つのサブユニット(subunit A, B)のN末端アミノ酸配列を決定し、遺伝子を同定している。また、クローニングした二つの遺伝子をE. coliで発現させて、諸性質を調べている。 ACC Q1KLK1 PmId PMID 16547052: Properties of succinyl-coenzyme A:L-malate coenzyme A transferase and its role in the autotrophic 3-hydroxypropionate cycle of Chloroflexus aurantiacus. (J Bacteriol. , 2006) Curator's comment: <Succinyl-CoA:L-malate CoA transferase subunit A, Chloroflexus aurantiacus, BLAST 185; id=41%> Chloroflexus aurantiacusよりsuccinyl-CoA:L-malate coenzyme A transferaseを精製し、その二つのサブユニット(subunit A, B)のN末端アミノ酸配列を決定し、遺伝子を同定している。また、クローニングした
- ttmQ (Tauto_00230, EF990140 88381-89436, +): putative transcriptional regulator. 4.1 transcriptional regulator
  PMID 18708355: Characterization of the tautomycin biosynthetic gene cluster from Streptomyces spiroverticillatus unveiling new insights into dialkylmaleic anhydride and polyketide biosynthesis. (J Biol Chem. , 2008) Curator's comment: tautomycin (TTM) biosynthetic gene clusterについての文献。 ttmQ(351a.a.): transcriptional activator ttmQ の機能実験は無いが、streptomycin生合成における特異的なtranscriptional activatorとして同定されているStrRとの相同性より、transcriptional activatorであるとしている。 Related Reference ACC Q8GI86 PmId PMID 12617515: kasT gene of Streptomyces kasugaensis M338-M1 encodes a DNA-binding protein which binds to intergenic region of kasU-kasJ in the kasugamycin biosynthesis gene cluster. (J Antibiot (Tokyo). , 2002) Curator's comment: <Transcriptional regulator protein(kasT), Streptomyces kasugaensis, BLAST 2; id=43%> KSM transporter genes (kasKLM)をエンコードするkasKの上流にkasT, kasU, kasJの遺伝子を同定している。kasTについては、中央領域にhelix-turn-helix motif を持ち、fusion protein (Trx-KasT) を使ってDNA結合実験を行ったところ、kasU-kasJ間のintergenic regionへの結合が確認されたことから、KasTは kasugamycin biosynthesis gene cluster特異的なregulatorであるとしている。 ACC Q54267 PmId PMID 8628239: The str gene cluster for the biosynthesis of 5'-hydroxystreptomycin in Streptomyces glaucescens GLA.0 (ETH 22794): new operons and evidence for pathway-specific regulation by StrR. (Mol Gen Genet. , 1996) Curator's comment: <StrR protein, Streptomyces glaucescens, BLAST 9; id=42%> 5'-hydroxystreptomycin (5'-OH-Sm) biosynthesis gene cluster中に含まれる二つのオペロンstrXU, strVWについて、各々の領域でconsensus sequence GTTCGAc
- ttmR (Tauto_00240, EF990140 90853-89450, -): putative dehydratase. dialkylmaleic anhydride moiety; 3.4 other modification
  PMID 18708355: Characterization of the tautomycin biosynthetic gene cluster from Streptomyces spiroverticillatus unveiling new insights into dialkylmaleic anhydride and polyketide biosynthesis. (J Biol Chem. , 2008) Curator's comment: tautomycin (TTM) biosynthetic gene clusterについての文献。 ttmR(467a.a.): dehydratase ttmRを不活化すると、TTMの生産が見られないことを確認している。 機能としては、MmgE/PrpD familyに属することから、dialkylmaleic anhydride moiety biosynthesisにおけるC-4'/C-5' olefinの導入に関与すると予想されている。 Family/Domain FD IPR005656 Curator's comment: [IPR005656] MmgE/PrpD (Family) Function GO:0047547 2-methylcitrate dehydratase activity
- ttmS (Tauto_00250, EF990140 91674-90850, -): cyclase family protein. 5.2 function unknown
  PMID 18708355: Characterization of the tautomycin biosynthetic gene cluster from Streptomyces spiroverticillatus unveiling new insights into dialkylmaleic anhydride and polyketide biosynthesis. (J Biol Chem. , 2008) Curator's comment: tautomycin (TTM) biosynthetic gene clusterについての文献。 ttmS(274a.a.): cyclase ttmSの機能実験は無し。cyclase familyのモチーフを持つとの記載がある。ただし、TTM biosynthesisにおける役割が明らかではないと記載されている。 Family/Domain FD IPR007325 Curator's comment: [IPR007325] Putative cyclase (Family)
- ttmT (Tauto_00260, EF990140 92509-91736, -): putative type II thioesterase. type II thioesterase; 1.4 Other
  PMID 18708355: Characterization of the tautomycin biosynthetic gene cluster from Streptomyces spiroverticillatus unveiling new insights into dialkylmaleic anhydride and polyketide biosynthesis. (J Biol Chem. , 2008) Curator's comment: tautomycin (TTM) biosynthetic gene clusterについての文献。 ttmT(257a.a.): thioesterase ttmTの機能実験は無いが、polyketide鎖伸長時のTtmHIJ PKSsのediting enzymeとして機能することが予測されている。 Related Reference ACC Q7BUF9 NITE Rifam_00540 PmId PMID 19103602: Structure and functional analysis of RifR, the type II thioesterase from the rifamycin biosynthetic pathway. (J Biol Chem. , 2009) Curator's comment: Blast 5th, id63%, 8e-85 Amycolatopsis mediterranei_rifR RifR [Rifam_00540]type II thioesterase orf12=rifR RifRは、acyl-CoAsよりもacyl carrier domainのphosphopantetheinyl armからのacyl unitsを加水分解する(Steady-state kinetics)。 helical lidの運動が、RifR active siteへの基質のアクセスを調節する(立体構造解析)。 RifRがCoA基質よりACP基質への反応を好むことは、type II thioesteraseがcarrier domainsから異常unitsを除くようなhousekeeping functionsをすると考えられていることに一致する。 ACC Q846W2 NITE Monen_00290 PmId PMID 16984884: Identification of NanE as the thioesterase for polyether chain release in nanchangmycin biosynthesis. (Chem Biol. , 2006) Curator's comment: Blast 15th, id54%, 1e-67 Streptomyces cinnamonensis_monAX Thioesterase [Monen_00290]type II thioesterase 対照実験として。 MonAXはdiketide-SNACを加水分解したが、polyether-SNACを加水分解しなかった。 よって、polyether鎖の放出には関与しない。 ACC Q6W5Q5 NITE FR008_00110 PmId PMID 18836004: Selective removal of aberrant extender units by a type II thioesterase for e
- Tauto_00270 (EF990140 92778-92506, -): hypothetical protein. 5.4 hypothetical protein
  note: orf1
  PMID 18708355: Characterization of the tautomycin biosynthetic gene cluster from Streptomyces spiroverticillatus unveiling new insights into dialkylmaleic anhydride and polyketide biosynthesis. (J Biol Chem. , 2008) Curator's comment: tautomycin (TTM) biosynthetic gene clusterについての文献。 orf1(90a.a.): unknown 詳細記載なし。
- Tauto_00280 (EF990140 92966-93553, +): putative LuxR family transcriptional regulator(fragment). 5.2 function unknown
  note: orf2
  PMID 18708355: Characterization of the tautomycin biosynthetic gene cluster from Streptomyces spiroverticillatus unveiling new insights into dialkylmaleic anhydride and polyketide biosynthesis. (J Biol Chem. , 2008) Curator's comment: tautomycin (TTM) biosynthetic gene clusterについての文献。 orf2(195a.a.): unknown 詳細記載なし。 Related Reference ACC A4KCF0 NITE Tatmc_00140 PmId PMID 18832298: Identification of TmcN as a pathway-specific positive regulator of tautomycetin biosynthesis in Streptomyces sp. CK4412. (Microbiology. , 2008) Curator's comment: Blast 2nd, id58%, 2e-25, C末部分hit Streptomyces sp. CK4412 TMC biosynthetic enzyme R5 [Tatmc_00140]LuxR family transcriptional activator_tmcN TmcN disruption mutantを作成し、TMCの産生が消えること、tmcNの遺伝子を相補することでTMC生合成が回復することが確認されており、TmcNはTMC産生のpositive regulatorであることが示されている。
- Tauto_00290 (EF990140 93572-93961, +): hypothetical protein. 5.4 hypothetical protein

PKS Type: TypeI modular
Starter Unit: isobutyryl-CoA
Chain Length: 13
Sugar Unit: none
Classification: Tetronic Acid Derivative
Activity: Antibacterial, Antifungal, Antitumor
Composition: C41H66O13, Tautomycin

References
Utilization of the methoxymalonyl-acyl carrier protein biosynthesis locus for cloning of the tautomycin biosynthetic gene cluster from Streptomyces spiroverticillatus. Li W, Ju J, Osada H, Shen B. J Bacteriol. 188 (2006) 4148-52, PMID 16707708
Characterization of the tautomycin biosynthetic gene cluster from Streptomyces spiroverticillatus unveiling new insights into dialkylmaleic anhydride and polyketide biosynthesis. Li W, Ju J, Rajski SR, Osada H, Shen B. J Biol Chem. 283 (2008) 28607-17, PMID 18708355
Functional characterization of ttmM unveils new tautomycin analogs and insight into tautomycin biosynthesis and activity. Ju J, Li W, Yuan Q, Peters NR, Hoffmann FM, Rajski SR, Osada H, Shen B. Org Lett. 11 (2009) 1639-42, PMID 19281218